decreased folate uptake
Key event 2026, AOP-Wiki

Level of organisation: Cellular
Upstream events: Affected folate transporter
Downstream events: Neural tube defects

Part of:
- Ceramide synthase inhibition leading to neural tube defects (AOP 449, as key event)